Target family: Mitofusin proteins
Class: enzyme

Members:
mitofusin 1: MFN1 (mitofusin 1)
mitofusin 2: MFN2 (mitofusin 2)